Module: Pertussis pathogenicity signature, pertussis toxin
KEGG module M00574
Class: Signature modules > Gene set > Pathogenicity

## Required orthologs, block by block
Step 1: pertussis toxin subunit 1 (ptxA, artA, K11023)
Step 2: optionally pertussis toxin subunit 2 (ptxB, K11024)
Step 3: pertussis toxin subunit 3 (ptxC, K11025)
Step 4: pertussis toxin subunit 4 (ptxD, K11026)
Step 5: pertussis toxin subunit 5 (ptxE, K11027)

## Logical definition
K11023 -K11024 K11025 K11026 K11027

## Organisms with the complete set
* 11 genomes: Bacteria 11
* Including Bordetella pertussis Tohama I, Bordetella pertussis CS, Bordetella pertussis 18323, Bordetella pertussis B1917, Bordetella pertussis 137, Bordetella parapertussis Bpp5

## Pathways
* Pertussis (map05133)
